A compound

Properties:
- Formula: C8H7N3O5
- Exact mass: 225.0386
- Mol weight: 225.16

This compound is Furazolidone.
KEGG compound C07999

Comment:
- Same as: D00830

Cross-references:
- CAS: 67-45-8
- PubChem: 10200
- NIKKAJI: J1.932A
